Candidate Homo sapiens genes, from OCR of the figure and alias matching: LATS1, LATS2, CDC26, APC, CTCF, STK25, SAV1, MST1, TEAD1, TEAD2, TEAD4, TEAD3, CDK8, CDK1

Caption: (A) Upstream Hippo pathway serine/threonine kinases control activation of LATS1/2 kinases, which in turn directly phosphorylate YAP/TAZ on multiple serine residues and thereby controls YAP/TAZ transcriptional activity though regulating their subcellular localisation. (B) In the nucleus, YAP/TAZ form transcription complexes with various transcription factors to induce expression of cell cycle regulating genes. The cell cycle is further modulated by YAP/TAZ through its interaction with chromatin-modifying proteins, such as nucleosome remodelling and deacetylase (NuRD) complex and histone methyltransferase (HMT) complex, which promote remodelling of chromatin configuration to control gene transcription programmes. (C) LATS1/2 kinases modulate cell cycle exit during late anaphase or telophase through phosphorylation of CDC26 and CTCF. (D) Cyclin-dependent kinases provide an additional level of regulation of mitosis through direct phosphorylation of YAP and TAZ.
Paper: Cellular feedback dynamics and multilevel regulation driven by the hippo pathway. Jiwon Park, et al. Biochem Soc Trans. 2021 Aug 27;49(4):1515-1527. PMC8421037, F1
Pathway figure: Mitosis by the Hippo pathway and YAP/TAZ
